putative acetyltransferase
KEGG ortholog K19107
Symbol: tabB
EC: 2.3.1.-

[Reactions catalysed]
- 2,3,4,5-Tetrahydrodipicolinate + Acetyl-CoA + H2O <=> N-Acetyl-L-2-amino-6-oxopimelate + CoA (R04364)

[Pathways]
- Monobactam biosynthesis (map00261)
- Biosynthesis of secondary metabolites (map01110)

[References]
- Liu L and Shaw PD. A possible role for acetylated intermediates in diaminopimelate and tabtoxinine-beta-lactam biosynthesis in Pseudomonas syringae pv. tabaci BR2.024. J Bacteriol 179:5922-7 (1997) PMID:9294453
